Organism: Oryza sativa

Steps in order, forming a cycle whose starting point here is arbitrary:

1. chlorophyll b+H2O+NADP+->7-hydroxy-chlorophyll a+O2+NADPH
Reaction: chlorophyll b + 2 H2O + NADP+ → 7-hydroxy-chlorophyll a + O2 + NADPH
Compartment: plastid stroma
Next: step 2

2. 7-hydroxy-chlorophyll a+H2O+NADP+->chlorophyll a+O2+NADPH
Reaction: 7-hydroxy-chlorophyll a + H2O + NADP+ → chlorophyll a + O2 + NADPH
Compartment: plastid stroma
Next: step 3
Leads on, in another pathway, to: chlorophyllide a+phytyl-PP->chlorophyll a+diphosphate

3. chlorophyll a+diphosphate->chlorophyllide a+phytyl-PP
Reaction: chlorophyll a + PPi → chlorophyllide a + phytyl-PP
Compartment: plastid stroma
Catalysed by: chlorophyll synthetase (LOC_OS05G28200.1) (CHLG), chlorophyll synthetase activity (EC 2.5.1.62)
Chlorophyll a is converted into chlorophyllide a by enzymatic activity of chlorophyll synthetase.
Where:
  phytyl-PP = (E)-3,7,11,15-tetramethylhexadec-2-en-1-yl diphosphate
Next: step 4

4. chlorophyllide a+O2+NADPH->7-hydroxy-chlorophyllide a+H2O+NADP+
Reaction: chlorophyllide a + O2 + NADPH → 7-hydroxy-chlorophyllide a + H2O + NADP+
Compartment: plastid stroma
Next: step 5

5. 7-hydroxy-chlorophyllide a+O2+NADPH->chlorophyllide b+H2O+NADP+
Reaction: 7-hydroxy-chlorophyllide a + O2 + NADPH → chlorophyllide b + 2 H2O + NADP+
Compartment: plastid stroma
Next: step 6

6. chlorophyllide b+phytyl-PP->chlorophyll b+diphosphate
Reaction: chlorophyllide b + phytyl-PP → chlorophyll b + PPi
Compartment: plastid stroma
Chlorophyllide b is converted into chlorophyll b by enzymatic activity of an unknown gene product.
Next: step 1

Participating genes (1): CHLG

Name of the pathway: Chlorophyll cycle
Plant Reactome R-OSA-1119320; GO: chlorophyll cycle (GO:0033354)

Part of: Cofactor biosyntheses

chlorophyll cycle
Developed by Gramene.org
Evidence (PubMed): 16228557, 12223596, 8576141